# 2-Hydroxyfluorene
KEGG compound C14460
Also called: Fluoren-2-ol

[Properties]
  Formula: C13H10O
  Exact mass: 182.0732
  Mol weight: 182.2179

[Cross-references]
  CAS: 2443-58-5
  PubChem: 17395460
  ChEBI: 34289
  NIKKAJI: J216.084F
